Caption: (A) Schematic representation of the expected metabolic activities of the pyrimidine and thiazole pathways for TPP biosynthesis in rich (LB, left) and minimal (GMM, right) media. Solid green lines indicate pathways with flux, whereas dashed gray lines represent pathways with low or no flux. Shaded circles represent molecules in the pathway. (B) Schematic representation of the expected metabolic flux of thiamin knockout strains grown in minimal medium. Other annotations are as described for panel A. (C) Reporter gene expression of WT B. subtilis cells and cells lacking the coding region for various thiamin biosynthesis genes grown in rich or minimal liquid media.
Paper: A bacterial riboswitch class for the thiamin precursor HMP-PP employs a terminator-embedded aptamer. Ruben M Atilho, et al. eLife. 2019;8:e45210. PMC6478431, F2
Pathway figure: The effects of thiamin biosynthetic pathway knockouts on expression of a thiS riboswitch-reporter construct
